Atp1b1 (MGI:MGI:88108)
Organism: Mus musculus
Type: Gene Ontology causal activity model

Annotated activities:
- Atp1b1 acts causally upstream of or within blastocyst development [mutant phenotype: MGI:MGI:1888635]
- Atp1b1 has protein binding; input Ngb [physical interaction: PMID 22079573]
- Atp1b1 has protein binding; input Nkain1 [physical interaction: PMID 17606467]
Other statements:
- Atp1b1 (located in apical plasma membrane) [direct assay: PMID 21705333]
- Atp1b1 (located in basolateral plasma membrane (part of trophectoderm; part of blastoderm cell)) [direct assay: PMID 10837135]
- Atp1b1 (located in plasma membrane (part of blastoderm cell; part of compacted morula)) [direct assay: PMID 10837135]
- Atp1b1 (located in plasma membrane (part of inner cell mass; part of blastoderm cell)) [direct assay: PMID 10837135]